BET2 (SGD:S000006380)
Organism: Saccharomyces cerevisiae S288C
Type: Gene Ontology causal activity model

Annotated activities:
- BET2 has Rab geranylgeranyltransferase activity [PMID 8756702]
- BET2 acts in protein geranylgeranylation [PMID 8756702]
- BET2 acts in protein targeting to membrane [PMID 1903184]
- BET2 has zinc ion binding [PMID 30358795]
Other statements:
- BET2 (located in cytosol) [PMID 26928762]
- BET2 (part of Rab-protein geranylgeranyltransferase complex) [PMID 8183917]
- BET2 (part of geranylgeranyltransferase-III complex) [PMID 40049413]